ic_1306: Glycerophospholipid Metabolism (part 1 of 2)
Organism: Escherichia coli CFT073
246 reactions and 24 genes.

reaction | equation | compartment | EC | gene rule | PMID
ACPPAT181: Acyl-(acyl carrier protein):phosphate acyltransferase (C18:1) | H+ + Cis-octadec-11-enoyl-[acyl-carrier protein] (n-C18:1) + Phosphate => Acyl carrier protein + Octadecanoyl-phosphate (n-C18:1) | cytosol | - | C_RS06400 and C_RS06380 | -
APH181: Acylphosphatase (C18:1) | H2O + Octadecanoyl-phosphate (n-C18:1) => 2 H+ + Octadecenoate (n-C18:1) + Phosphate | cytosol | - | C_RS05215 | -
2AGPEAT181: 2-acyl-glycerophospho-ethanolamine acyltransferase (n-C18:1) | 2-Acyl-sn-glycero-3-phosphoethanolamine (n-C18:1) + ATP + Octadecenoate (n-C18:1) => AMP + Phosphatidylethanolamine (dioctadec-11-enoyl, n-C18:1) + Diphosphate | cytosol | - | C_RS16290 | -
CFAS180E: Cyclopropane fatty acid synthase (Phosphatidylethanolamine, n-C18:0) | 2 S-Adenosyl-L-methionine + Phosphatidylethanolamine (dioctadec-11-enoyl, n-C18:1) => 2 S-Adenosyl-L-homocysteine + Cyclopropane phosphatidylethanolamine (dioctadec-11,12-cyclo-anoyl, n-C18:0 cyclo) + 2 H+ | cytosol | 2.1.1.79 | C_RS09710 | -
2AGPGAT181: 2-acyl-glycerophospho-glycerol acyltransferase (n-C18:1) | 2-Acyl-sn-glycero-3-phosphoglycerol (n-C18:1) + ATP + Octadecenoate (n-C18:1) => AMP + Phosphatidylglycerol (dioctadec-11-enoyl, n-C18:1) + Diphosphate | cytosol | - | C_RS16290 | -
CFAS180G: Cyclopropane fatty acid synthase (Phosphatidylglycerol, n-C18:0) | 2 S-Adenosyl-L-methionine + Phosphatidylglycerol (dioctadec-11-enoyl, n-C18:1) => 2 S-Adenosyl-L-homocysteine + Cyclopropane phosphatidylglycerol (dioctadec-11,12-cyclo-anoyl, n-C18:0 cyclo) + 2 H+ | cytosol | 2.1.1.79 | C_RS09710 | -
LPLIPAL2ATG181: Lysophospholipase L2 (acyltransferase, 2-acyl-glycerophosphoglycerol, n-C18:1) | 2-Acyl-sn-glycero-3-phosphoglycerol (n-C18:1) + Phosphatidylglycerol (dioctadec-11-enoyl, n-C18:1) => Acyl phosphatidylglycerol (n-C18:1) + Glycerophosphoglycerol | cytosol | - | C_RS22430 | -
GPDDA4: Glycerophosphodiester phosphodiesterase (Glycerophosphoglycerol) | Glycerophosphoglycerol + H2O => Glycerol 3-phosphate + Glycerol + H+ | cytosol | 3.1.4.46 | C_RS20055 | -
APG3PAT120: Acyl-phosphate:glycerol-3-phosphate acyltransferase (C12:0) | Dodecanoly-phosphate (n-C12:0) + Glycerol 3-phosphate => 1-dodecanoyl-sn-glycerol 3-phosphate + H+ + Phosphate | cytosol | - | C_RS18115 | -
AGPAT120: 1-tetradecanoyl-sn-glycerol 3-phosphate O-acyltransferase (n-C12:0) | 1-dodecanoyl-sn-glycerol 3-phosphate + Dodecanoyl-ACP (n-C12:0ACP) => Acyl carrier protein + 1,2-didodecanoyl-sn-glycerol 3-phosphate | cytosol | 2.3.1.51 | C_RS17850 | -
DASYN120: CDP-diacylglycerol synthetase (n-C12:0) | CTP + H+ + 1,2-didodecanoyl-sn-glycerol 3-phosphate => CDP-1,2-didodecanoylglycerol + Diphosphate | cytosol | 2.7.7.41 | cdsA | -
CDAPPA120: CDP-Diacylglycerol pyrophostatase (n-C12:0) | CDP-1,2-didodecanoylglycerol + H2O => CMP + 2 H+ + 1,2-didodecanoyl-sn-glycerol 3-phosphate | cytosol | 3.6.1.26 | C_RS23015 | -
PAPA120: Phosphatidate phosphatase (n-C12:0) | H2O + 1,2-didodecanoyl-sn-glycerol 3-phosphate => 1,2-Diacyl-sn-glycerol (didodecanoyl, n-C12:0) + Phosphate | cytosol | - | C_RS08185 | -
DAGK120: Diacylglycerol kinase (n-C12:0) | 1,2-Diacyl-sn-glycerol (didodecanoyl, n-C12:0) + ATP => ADP + H+ + 1,2-didodecanoyl-sn-glycerol 3-phosphate | cytosol | - | C_RS23740 | -
PGSA120: Phosphatidylglycerol synthase (n-C12:0) | CDP-1,2-didodecanoylglycerol + Glycerol 3-phosphate => CMP + H+ + Phosphatidylglycerophosphate (didodecanoyl, n-C12:0) | cytosol | 2.7.8.5 | C_RS11015 | -
PGPP120: Phosphatidylglycerol phosphate phosphatase (n-C14:0) | H2O + Phosphatidylglycerophosphate (didodecanoyl, n-C12:0) => Phosphatidylglycerol (didodecanoyl, n-C12:0) + Phosphate | cytosol | 3.1.3.27 | C_RS08185 or C_RS02440 | -
LPLIPAL2ATE120: Lysophospholipase L2 (acyltransferase, 2-acyl-glycerophosphoethanolamine, n-C12:0) | 2-Acyl-sn-glycero-3-phosphoethanolamine (n-C12:0) + Phosphatidylglycerol (didodecanoyl, n-C12:0) => Acyl phosphatidylglycerol (n-C12:0) + Sn-Glycero-3-phosphoethanolamine | cytosol | - | C_RS22430 | -
GPDDA2: Glycerophosphodiester phosphodiesterase (Glycerophosphoethanolamine) | Sn-Glycero-3-phosphoethanolamine + H2O => Ethanolamine + Glycerol 3-phosphate + H+ | cytosol | 3.1.4.46, 3.1.4.2 | C_RS20055 | -
APG3PAT140: Acyl-phosphate:glycerol-3-phosphate acyltransferase (C14:0) | Glycerol 3-phosphate + Tetradecanoyl-phosphate (n-C14:0) => 1-tetradecanoyl-sn-glycerol 3-phosphate + H+ + Phosphate | cytosol | - | C_RS18115 | -
AGPAT140: 1-tetradecanoyl-sn-glycerol 3-phosphate O-acyltransferase (n-C14:0) | 1-tetradecanoyl-sn-glycerol 3-phosphate + Myristoyl-ACP (n-C14:0ACP) => Acyl carrier protein + 1,2-ditetradecanoyl-sn-glycerol 3-phosphate | cytosol | 2.3.1.51 | C_RS17850 | -
DASYN140: CDP-diacylglycerol synthetase (n-C14:0) | CTP + H+ + 1,2-ditetradecanoyl-sn-glycerol 3-phosphate => CDP-1,2-ditetradecanoylglycerol + Diphosphate | cytosol | 2.7.7.41 | cdsA | -
CDAPPA140: CDP-Diacylglycerol pyrophostatase (n-C14:0) | CDP-1,2-ditetradecanoylglycerol + H2O => CMP + 2 H+ + 1,2-ditetradecanoyl-sn-glycerol 3-phosphate | cytosol | 3.6.1.26 | C_RS23015 | -
PAPA140: Phosphatidate phosphatase (n-C14:0) | H2O + 1,2-ditetradecanoyl-sn-glycerol 3-phosphate => 1,2-Diacyl-sn-glycerol (ditetradecanoyl, n-C14:0) + Phosphate | cytosol | - | C_RS08185 | -
DAGK140: Diacylglycerol kinase (n-C14:0) | 1,2-Diacyl-sn-glycerol (ditetradecanoyl, n-C14:0) + ATP => ADP + H+ + 1,2-ditetradecanoyl-sn-glycerol 3-phosphate | cytosol | - | C_RS23740 | -
PGSA140: Phosphatidylglycerol synthase (n-C14:0) | CDP-1,2-ditetradecanoylglycerol + Glycerol 3-phosphate => CMP + H+ + Phosphatidylglycerophosphate (ditetradecanoyl, n-C14:0) | cytosol | - | C_RS11015 | -
PGPP140: Phosphatidylglycerol phosphate phosphatase (n-C14:0) | H2O + Phosphatidylglycerophosphate (ditetradecanoyl, n-C14:0) => Phosphatidylglycerol (ditetradecanoyl, n-C14:0) + Phosphate | cytosol | - | C_RS08185 or C_RS02440 | -
LPLIPAL2ATE140: Lysophospholipase L2 (acyltransferase, 2-acyl-glycerophosphoethanolamine, n-C14:0) | 2-Acyl-sn-glycero-3-phosphoethanolamine (n-C14:0) + Phosphatidylglycerol (ditetradecanoyl, n-C14:0) => Acyl phosphatidylglycerol (n-C14:0) + Sn-Glycero-3-phosphoethanolamine | cytosol | - | C_RS22430 | -
LPLIPAL2ATG140: Lysophospholipase L2 (acyltransferase, 2-acyl-glycerophosphoglycerol, n-C14:0) | 2-Acyl-sn-glycero-3-phosphoglycerol (n-C14:0) + Phosphatidylglycerol (ditetradecanoyl, n-C14:0) => Acyl phosphatidylglycerol (n-C14:0) + Glycerophosphoglycerol | cytosol | - | C_RS22430 | -
PSSA140: Phosphatidylserine syntase (n-C14:0) | CDP-1,2-ditetradecanoylglycerol + L-Serine => CMP + H+ + Phosphatidylserine (ditetradecanoyl, n-C14:0) | cytosol | - | pssA | -
PSD140: Phosphatidylserine decarboxylase (n-C14:0) | H+ + Phosphatidylserine (ditetradecanoyl, n-C14:0) => CO2 + Phosphatidylethanolamine (ditetradecanoyl, n-C14:0) | cytosol | - | C_RS24780 | -
APG3PAT141: Acyl-phosphate:glycerol-3-phosphate acyltransferase (C14:1) | Glycerol 3-phosphate + Tetradecanoyl-phosphate (n-C14:1) => 1-tetradec-7-enoyl-sn-glycerol 3-phosphate + H+ + Phosphate | cytosol | - | C_RS18115 | -
AGPAT141: 1-tetradec-7-enoyl-sn-glycerol 3-phosphate O-acyltransferase (n-C14:1) | 1-tetradec-7-enoyl-sn-glycerol 3-phosphate + Cis-tetradec-7-enoyl-[acyl-carrier protein] (n-C14:1) => Acyl carrier protein + 1,2-ditetradec-7-enoyl-sn-glycerol 3-phosphate | cytosol | 2.3.1.51 | C_RS17850 | -
DASYN141: CDP-diacylglycerol synthetase (n-C14:1) | CTP + H+ + 1,2-ditetradec-7-enoyl-sn-glycerol 3-phosphate => CDP-1,2-ditetradec-7-enoylglycerol + Diphosphate | cytosol | 2.7.7.41 | cdsA | -
CDAPPA141: CDP-Diacylglycerol pyrophostatase (n-C14:1) | CDP-1,2-ditetradec-7-enoylglycerol + H2O => CMP + 2 H+ + 1,2-ditetradec-7-enoyl-sn-glycerol 3-phosphate | cytosol | 3.6.1.26 | C_RS23015 | -
PAPA141: Phosphatidate phosphatase (n-C14:1) | H2O + 1,2-ditetradec-7-enoyl-sn-glycerol 3-phosphate => 1,2-Diacyl-sn-glycerol (ditetradec-7-enoyl, n-C14:1) + Phosphate | cytosol | - | C_RS08185 | -
DAGK141: Diacylglycerol kinase (n-C14:1) | 1,2-Diacyl-sn-glycerol (ditetradec-7-enoyl, n-C14:1) + ATP => ADP + H+ + 1,2-ditetradec-7-enoyl-sn-glycerol 3-phosphate | cytosol | - | C_RS23740 | -
PGSA141: Phosphatidylglycerol synthase (n-C14:1) | CDP-1,2-ditetradec-7-enoylglycerol + Glycerol 3-phosphate => CMP + H+ + Phosphatidylglycerophosphate (ditetradec-7-enoyl, n-C14:1) | cytosol | - | C_RS11015 | -
PGPP141: Phosphatidylglycerol phosphate phosphatase (n-C14:1) | H2O + Phosphatidylglycerophosphate (ditetradec-7-enoyl, n-C14:1) => Phosphatidylglycerol (ditetradec-7-enoyl, n-C14:1) + Phosphate | cytosol | - | C_RS08185 or C_RS02440 | -
LPLIPAL2ATE141: Lysophospholipase L2 (acyltransferase, 2-acyl-glycerophosphoethanolamine, n-C14:1) | 2-Acyl-sn-glycero-3-phosphoethanolamine (n-C14:1) + Phosphatidylglycerol (ditetradec-7-enoyl, n-C14:1) => Acyl phosphatidylglycerol (n-C14:1) + Sn-Glycero-3-phosphoethanolamine | cytosol | - | C_RS22430 | -
LPLIPAL2ATG141: Lysophospholipase L2 (acyltransferase, 2-acyl-glycerophosphoglycerol, n-C14:1) | 2-Acyl-sn-glycero-3-phosphoglycerol (n-C14:1) + Phosphatidylglycerol (ditetradec-7-enoyl, n-C14:1) => Acyl phosphatidylglycerol (n-C14:1) + Glycerophosphoglycerol | cytosol | - | C_RS22430 | -
PSSA141: Phosphatidylserine syntase (n-C14:1) | CDP-1,2-ditetradec-7-enoylglycerol + L-Serine => CMP + H+ + Phosphatidylserine (ditetradec-7-enoyl, n-C14:1) | cytosol | - | pssA | -
PSD141: Phosphatidylserine decarboxylase (n-C14:1) | H+ + Phosphatidylserine (ditetradec-7-enoyl, n-C14:1) => CO2 + Phosphatidylethanolamine (ditetradec-7-enoyl, n-C14:1) | cytosol | - | C_RS24780 | -
G3PAT181: Glycerol-3-phosphate acyltransferase (C18:1) | Glycerol 3-phosphate + Cis-octadec-11-enoyl-[acyl-carrier protein] (n-C18:1) => 1-octadec-11-enoyl-sn-glycerol 3-phosphate + Acyl carrier protein | cytosol | 2.3.1.15 | C_RS06400 and C_RS23735 | -
AGPAT181: 1-octadec-7-enoyl-sn-glycerol 3-phosphate O-acyltransferase (n-C18:1) | 1-octadec-11-enoyl-sn-glycerol 3-phosphate + Cis-octadec-11-enoyl-[acyl-carrier protein] (n-C18:1) => Acyl carrier protein + 1,2-dioctadec-11-enoyl-sn-glycerol 3-phosphate | cytosol | 2.3.1.51 | C_RS17850 | -
DASYN181: CDP-diacylglycerol synthetase (n-C18:1) | CTP + H+ + 1,2-dioctadec-11-enoyl-sn-glycerol 3-phosphate => CDP-1,2-dioctadec-11-enoylglycerol + Diphosphate | cytosol | 2.7.7.41 | cdsA | -
PSSA181: Phosphatidylserine syntase (n-C18:1) | CDP-1,2-dioctadec-11-enoylglycerol + L-Serine => CMP + H+ + Phosphatidylserine (dioctadec-11-enoyl, n-C18:1) | cytosol | 2.7.8.8 | pssA | -
PSD181: Phosphatidylserine decarboxylase (n-C18:1) | H+ + Phosphatidylserine (dioctadec-11-enoyl, n-C18:1) => CO2 + Phosphatidylethanolamine (dioctadec-11-enoyl, n-C18:1) | cytosol | 4.1.1.65 | C_RS24780 | -
CDAPPA181: CDP-Diacylglycerol pyrophostatase (n-C18:1) | CDP-1,2-dioctadec-11-enoylglycerol + H2O => CMP + 2 H+ + 1,2-dioctadec-11-enoyl-sn-glycerol 3-phosphate | cytosol | 3.6.1.26 | C_RS23015 | -
PAPA181: Phosphatidate phosphatase (n-C18:1) | H2O + 1,2-dioctadec-11-enoyl-sn-glycerol 3-phosphate => 1,2-Diacyl-sn-glycerol (dioctadec-11-enoyl, n-C18:1) + Phosphate | cytosol | - | C_RS08185 | -
DAGK181: Diacylglycerol kinase (n-C18:1) | 1,2-Diacyl-sn-glycerol (dioctadec-11-enoyl, n-C18:1) + ATP => ADP + H+ + 1,2-dioctadec-11-enoyl-sn-glycerol 3-phosphate | cytosol | - | C_RS23740 | -
PGSA181: Phosphatidylglycerol synthase (n-C18:1) | CDP-1,2-dioctadec-11-enoylglycerol + Glycerol 3-phosphate => CMP + H+ + Phosphatidylglycerophosphate (dioctadec-11-enoyl, n-C18:1) | cytosol | 2.7.8.5 | C_RS11015 | -
PGPP181: Phosphatidylglycerol phosphate phosphatase (n-C18:1) | H2O + Phosphatidylglycerophosphate (dioctadec-11-enoyl, n-C18:1) => Phosphatidylglycerol (dioctadec-11-enoyl, n-C18:1) + Phosphate | cytosol | 3.1.3.27 | C_RS08185 or C_RS02440 | -
LPLIPAL2ATE181: Lysophospholipase L2 (acyltransferase, 2-acyl-glycerophosphoethanolamine, n-C18:1) | 2-Acyl-sn-glycero-3-phosphoethanolamine (n-C18:1) + Phosphatidylglycerol (dioctadec-11-enoyl, n-C18:1) => Acyl phosphatidylglycerol (n-C18:1) + Sn-Glycero-3-phosphoethanolamine | cytosol | - | C_RS22430 | -
G3PAT120: Glycerol-3-phosphate acyltransferase (C12:0) | Dodecanoyl-ACP (n-C12:0ACP) + Glycerol 3-phosphate => 1-dodecanoyl-sn-glycerol 3-phosphate + Acyl carrier protein | cytosol | 2.3.1.15 | C_RS06400 and C_RS23735 | -
G3PAT140: Glycerol-3-phosphate acyltransferase (C14:0) | Glycerol 3-phosphate + Myristoyl-ACP (n-C14:0ACP) => 1-tetradecanoyl-sn-glycerol 3-phosphate + Acyl carrier protein | cytosol | 2.3.1.15 | C_RS06400 and C_RS23735 | -
G3PAT141: Glycerol-3-phosphate acyltransferase (C14:1) | Glycerol 3-phosphate + Cis-tetradec-7-enoyl-[acyl-carrier protein] (n-C14:1) => 1-tetradec-7-enoyl-sn-glycerol 3-phosphate + Acyl carrier protein | cytosol | 2.3.1.15 | C_RS06400 and C_RS23735 | -
G3PAT160: Glycerol-3-phosphate acyltransferase (C16:0) | Glycerol 3-phosphate + Palmitoyl-ACP (n-C16:0ACP) => 1-hexadecanoyl-sn-glycerol 3-phosphate + Acyl carrier protein | cytosol | 2.3.1.15 | C_RS06400 and C_RS23735 | -
AGPAT160: 1-hexadecanoyl-sn-glycerol 3-phosphate O-acyltransferase (n-C16:0) | 1-hexadecanoyl-sn-glycerol 3-phosphate + Palmitoyl-ACP (n-C16:0ACP) => Acyl carrier protein + 1,2-dihexadecanoyl-sn-glycerol 3-phosphate | cytosol | 2.3.1.51 | C_RS17850 | -
DASYN160: CDP-diacylglycerol synthetase (n-C16:0) | CTP + H+ + 1,2-dihexadecanoyl-sn-glycerol 3-phosphate => CDP-1,2-dihexadecanoylglycerol + Diphosphate | cytosol | 2.7.7.41 | cdsA | -
CDAPPA160: CDP-Diacylglycerol pyrophostatase (n-C16:0) | CDP-1,2-dihexadecanoylglycerol + H2O => CMP + 2 H+ + 1,2-dihexadecanoyl-sn-glycerol 3-phosphate | cytosol | 3.6.1.26 | C_RS23015 | -
PAPA160: Phosphatidate phosphatase (n-C16:0) | H2O + 1,2-dihexadecanoyl-sn-glycerol 3-phosphate => 1,2-Diacyl-sn-glycerol (dihexadecanoyl, n-C16:0) + Phosphate | cytosol | 3.1.3.4 | C_RS08185 | -
DAGK160: Diacylglycerol kinase (n-C16:0) | 1,2-Diacyl-sn-glycerol (dihexadecanoyl, n-C16:0) + ATP => ADP + H+ + 1,2-dihexadecanoyl-sn-glycerol 3-phosphate | cytosol | 2.7.1.107 | C_RS23740 | -
PGSA160: Phosphatidylglycerol synthase (n-C16:0) | CDP-1,2-dihexadecanoylglycerol + Glycerol 3-phosphate => CMP + H+ + Phosphatidylglycerophosphate (dihexadecanoyl, n-C16:0) | cytosol | 2.7.8.5 | C_RS11015 | -
PGPP160: Phosphatidylglycerol phosphate phosphatase (n-C16:0) | H2O + Phosphatidylglycerophosphate (dihexadecanoyl, n-C16:0) => Phosphatidylglycerol (dihexadecanoyl, n-C16:0) + Phosphate | cytosol | 3.1.3.27 | C_RS02440 or C_RS08185 | -
LPLIPAL2ATE160: Lysophospholipase L2 (acyltransferase, 2-acyl-glycerophosphoethanolamine, n-C16:0) | 2-Acyl-sn-glycero-3-phosphoethanolamine (n-C16:0) + Phosphatidylglycerol (dihexadecanoyl, n-C16:0) => Acyl phosphatidylglycerol (n-C16:0) + Sn-Glycero-3-phosphoethanolamine | cytosol | - | C_RS22430 | -
LPLIPAL2ATG160: Lysophospholipase L2 (acyltransferase, 2-acyl-glycerophosphoglycerol, n-C16:0) | 2-Acyl-sn-glycero-3-phosphoglycerol (n-C16:0) + Phosphatidylglycerol (dihexadecanoyl, n-C16:0) => Acyl phosphatidylglycerol (n-C16:0) + Glycerophosphoglycerol | cytosol | - | C_RS22430 | -
PSSA160: Phosphatidylserine syntase (n-C16:0) | CDP-1,2-dihexadecanoylglycerol + L-Serine => CMP + H+ + Phosphatidylserine (dihexadecanoyl, n-C16:0) | cytosol | 2.7.8.8 | pssA | -
PSD160: Phosphatidylserine decarboxylase (n-C16:0) | H+ + Phosphatidylserine (dihexadecanoyl, n-C16:0) => CO2 + Phosphatidylethanolamine (dihexadecanoyl, n-C16:0) | cytosol | 4.1.1.65 | C_RS24780 | -
G3PAT161: Glycerol-3-phosphate acyltransferase (C16:1) | Glycerol 3-phosphate + Cis-hexadec-9-enoyl-[acyl-carrier protein] (n-C16:1) => 1-hexadec-9-enoyl-sn-glycerol 3-phosphate + Acyl carrier protein | cytosol | 2.3.1.15 | C_RS06400 and C_RS23735 | -
AGPAT161: 1-hexadec-7-enoyl-sn-glycerol 3-phosphate O-acyltransferase (n-C16:1) | 1-hexadec-9-enoyl-sn-glycerol 3-phosphate + Cis-hexadec-9-enoyl-[acyl-carrier protein] (n-C16:1) => Acyl carrier protein + 1,2-dihexadec-9-enoyl-sn-glycerol 3-phosphate | cytosol | 2.3.1.51 | C_RS17850 | -
DASYN161: CDP-diacylglycerol synthetase (n-C16:1) | CTP + H+ + 1,2-dihexadec-9-enoyl-sn-glycerol 3-phosphate => CDP-1,2-dihexadec-9-enoylglycerol + Diphosphate | cytosol | 2.7.7.41 | cdsA | -
CDAPPA161: CDP-Diacylglycerol pyrophostatase (n-C16:1) | CDP-1,2-dihexadec-9-enoylglycerol + H2O => CMP + 2 H+ + 1,2-dihexadec-9-enoyl-sn-glycerol 3-phosphate | cytosol | 3.6.1.26 | C_RS23015 | -
PAPA161: Phosphatidate phosphatase (n-C16:1) | H2O + 1,2-dihexadec-9-enoyl-sn-glycerol 3-phosphate => 1,2-Diacyl-sn-glycerol (dihexadec-9-enoyl, n-C16:1) + Phosphate | cytosol | - | C_RS08185 | -
DAGK161: Diacylglycerol kinase (n-C16:1) | 1,2-Diacyl-sn-glycerol (dihexadec-9-enoyl, n-C16:1) + ATP => ADP + H+ + 1,2-dihexadec-9-enoyl-sn-glycerol 3-phosphate | cytosol | - | C_RS23740 | -
PGSA161: Phosphatidylglycerol synthase (n-C16:1) | CDP-1,2-dihexadec-9-enoylglycerol + Glycerol 3-phosphate => CMP + H+ + Phosphatidylglycerophosphate (dihexadec-9-enoyl, n-C16:1) | cytosol | 2.7.8.5 | C_RS11015 | -
PGPP161: Phosphatidylglycerol phosphate phosphatase (n-C16:1) | H2O + Phosphatidylglycerophosphate (dihexadec-9-enoyl, n-C16:1) => Phosphatidylglycerol (dihexadec-9-enoyl, n-C16:1) + Phosphate | cytosol | 3.1.3.27 | C_RS08185 or C_RS02440 | -
CFAS160G: Cyclopropane fatty acid synthase (Phosphatidylglycerol, n-C16:0) | 2 S-Adenosyl-L-methionine + Phosphatidylglycerol (dihexadec-9-enoyl, n-C16:1) => 2 S-Adenosyl-L-homocysteine + Cyclopropane phosphatidylglycerol (dihexadec-9,10-cyclo-anoyl, n-C16:0 cyclo) + 2 H+ | cytosol | 2.1.1.79 | C_RS09710 | -
LPLIPAL2ATE161: Lysophospholipase L2 (acyltransferase, 2-acyl-glycerophosphoethanolamine, n-C16:1) | 2-Acyl-sn-glycero-3-phosphoethanolamine (n-C16:1) + Phosphatidylglycerol (dihexadec-9-enoyl, n-C16:1) => Acyl phosphatidylglycerol (n-C16:1) + Sn-Glycero-3-phosphoethanolamine | cytosol | - | C_RS22430 | -
LPLIPAL2ATG161: Lysophospholipase L2 (acyltransferase, 2-acyl-glycerophosphoglycerol, n-C16:1) | 2-Acyl-sn-glycero-3-phosphoglycerol (n-C16:1) + Phosphatidylglycerol (dihexadec-9-enoyl, n-C16:1) => Acyl phosphatidylglycerol (n-C16:1) + Glycerophosphoglycerol | cytosol | - | C_RS22430 | -
PSSA161: Phosphatidylserine syntase (n-C16:1) | CDP-1,2-dihexadec-9-enoylglycerol + L-Serine => CMP + H+ + Phosphatidylserine (dihexadec-9-enoyl, n-C16:1) | cytosol | 2.7.8.8 | pssA | -
PSD161: Phosphatidylserine decarboxylase (n-C16:1) | H+ + Phosphatidylserine (dihexadec-9-enoyl, n-C16:1) => CO2 + Phosphatidylethanolamine (dihexadec-9enoyl, n-C16:1) | cytosol | 4.1.1.65 | C_RS24780 | -
CFAS160E: Cyclopropane fatty acid synthase (Phosphatidylethanolamine, n-C16:0) | 2 S-Adenosyl-L-methionine + Phosphatidylethanolamine (dihexadec-9enoyl, n-C16:1) => 2 S-Adenosyl-L-homocysteine + Cyclopropane phosphatidylethanolamine (dihexadec-9,10-cyclo-anoyl, n-C16:0 cyclo) + 2 H+ | cytosol | 2.1.1.79 | C_RS09710 | -
APG3PAT160: Acyl-phosphate:glycerol-3-phosphate acyltransferase (C16:0) | Glycerol 3-phosphate + Hexadecanoyl-phosphate (n-C16:0) => 1-hexadecanoyl-sn-glycerol 3-phosphate + H+ + Phosphate | cytosol | - | C_RS18115 | -
APG3PAT161: Acyl-phosphate:glycerol-3-phosphate acyltransferase (C16:1) | Glycerol 3-phosphate + Hexadecanoyl-phosphate (n-C16:1) => 1-hexadec-9-enoyl-sn-glycerol 3-phosphate + H+ + Phosphate | cytosol | - | C_RS18115 | -
APG3PAT180: Acyl-phosphate:glycerol-3-phosphate acyltransferase (C18:0) | Glycerol 3-phosphate + Octadecanoyl-phosphate (n-C18:0) => 1-octadecanoyl-sn-glycerol 3-phosphate + H+ + Phosphate | cytosol | - | C_RS18115 | -
AGPAT180: 1-octadecanoyl-sn-glycerol 3-phosphate O-acyltransferase (n-C18:0) | 1-octadecanoyl-sn-glycerol 3-phosphate + Octadecanoyl-ACP (n-C18:0ACP) => Acyl carrier protein + 1,2-dioctadecanoyl-sn-glycerol 3-phosphate | cytosol | 2.3.1.51 | C_RS17850 | -
DASYN180: CDP-diacylglycerol synthetase (n-C18:0) | CTP + H+ + 1,2-dioctadecanoyl-sn-glycerol 3-phosphate => CDP-1,2-dioctadecanoylglycerol + Diphosphate | cytosol | 2.7.7.41 | cdsA | -
PSSA180: Phosphatidylserine syntase (n-C18:0) | CDP-1,2-dioctadecanoylglycerol + L-Serine => CMP + H+ + Phosphatidylserine (dioctadecanoyl, n-C18:0) | cytosol | 2.7.8.8 | pssA | -
PSD180: Phosphatidylserine decarboxylase (n-C18:0) | H+ + Phosphatidylserine (dioctadecanoyl, n-C18:0) => CO2 + Phosphatidylethanolamine (dioctadecanoyl, n-C18:0) | cytosol | 4.1.1.65 | C_RS24780 | -
CDAPPA180: CDP-Diacylglycerol pyrophostatase (n-C18:0) | CDP-1,2-dioctadecanoylglycerol + H2O => CMP + 2 H+ + 1,2-dioctadecanoyl-sn-glycerol 3-phosphate | cytosol | 3.6.1.26 | C_RS23015 | -
PAPA180: Phosphatidate phosphatase (n-C18:0) | H2O + 1,2-dioctadecanoyl-sn-glycerol 3-phosphate => 1,2-Diacyl-sn-glycerol (dioctadecanoyl, n-C18:0) + Phosphate | cytosol | - | C_RS08185 | -
DAGK180: Diacylglycerol kinase (n-C18:0) | 1,2-Diacyl-sn-glycerol (dioctadecanoyl, n-C18:0) + ATP => ADP + H+ + 1,2-dioctadecanoyl-sn-glycerol 3-phosphate | cytosol | - | C_RS23740 | -
PGSA180: Phosphatidylglycerol synthase (n-C18:0) | CDP-1,2-dioctadecanoylglycerol + Glycerol 3-phosphate => CMP + H+ + Phosphatidylglycerophosphate (dioctadecanoyl, n-C18:0) | cytosol | 2.7.8.5 | C_RS11015 | -
PGPP180: Phosphatidylglycerol phosphate phosphatase (n-C18:0) | H2O + Phosphatidylglycerophosphate (dioctadecanoyl, n-C18:0) => Phosphatidylglycerol (dioctadecanoyl, n-C18:0) + Phosphate | cytosol | 3.1.3.27 | C_RS02440 or C_RS08185 | -
LPLIPAL2ATE180: Lysophospholipase L2 (acyltransferase, 2-acyl-glycerophosphoethanolamine, n-C18:0) | 2-Acyl-sn-glycero-3-phosphoethanolamine (n-C18:0) + Phosphatidylglycerol (dioctadecanoyl, n-C18:0) => Acyl phosphatidylglycerol (n-C18:0) + Sn-Glycero-3-phosphoethanolamine | cytosol | - | C_RS22430 | -
LPLIPAL2ATG180: Lysophospholipase L2 (acyltransferase, 2-acyl-glycerophosphoglycerol, n-C18:0) | 2-Acyl-sn-glycero-3-phosphoglycerol (n-C18:0) + Phosphatidylglycerol (dioctadecanoyl, n-C18:0) => Acyl phosphatidylglycerol (n-C18:0) + Glycerophosphoglycerol | cytosol | - | C_RS22430 | -
APG3PAT181: Acyl-phosphate:glycerol-3-phosphate acyltransferase (C18:1) | Glycerol 3-phosphate + Octadecanoyl-phosphate (n-C18:1) => 1-octadec-11-enoyl-sn-glycerol 3-phosphate + H+ + Phosphate | cytosol | - | C_RS18115 | -
G3PAT180: Glycerol-3-phosphate acyltransferase (C18:0) | Glycerol 3-phosphate + Octadecanoyl-ACP (n-C18:0ACP) => 1-octadecanoyl-sn-glycerol 3-phosphate + Acyl carrier protein | cytosol | 2.3.1.15 | C_RS06400 and C_RS23735 | -
LPLIPAL2ATG120: Lysophospholipase L2 (acyltransferase, 2-acyl-glycerophosphoglycerol, n-C12:0) | 2-Acyl-sn-glycero-3-phosphoglycerol (n-C12:0) + Phosphatidylglycerol (didodecanoyl, n-C12:0) => Acyl phosphatidylglycerol (n-C12:0) + Glycerophosphoglycerol | cytosol | - | C_RS22430 | -
PSSA120: Phosphatidylserine syntase (n-C12:0) | CDP-1,2-didodecanoylglycerol + L-Serine => CMP + H+ + Phosphatidylserine (didodecanoyl, n-C12:0) | cytosol | 2.7.8.8 | pssA | -
PSD120: Phosphatidylserine decarboxylase (n-C12:0) | H+ + Phosphatidylserine (didodecanoyl, n-C12:0) => CO2 + Phosphatidylethanolamine (didodecanoyl, n-C12:0) | cytosol | 4.1.1.65 | C_RS24780 | -
ACPPAT120: Acyl-(acyl carrier protein):phosphate acyltransferase (C12:0) | Dodecanoyl-ACP (n-C12:0ACP) + H+ + Phosphate => Acyl carrier protein + Dodecanoly-phosphate (n-C12:0) | cytosol | - | C_RS06400 and C_RS06380 | -
APH120: Acylphosphatase (C12:0) | Dodecanoly-phosphate (n-C12:0) + H2O => Dodecanoate (n-C12:0) + 2 H+ + Phosphate | cytosol | - | C_RS05215 | -
2AGPEAT120: 2-acyl-glycerophospho-ethanolamine acyltransferase (n-C12:0) | 2-Acyl-sn-glycero-3-phosphoethanolamine (n-C12:0) + ATP + Dodecanoate (n-C12:0) => AMP + Phosphatidylethanolamine (didodecanoyl, n-C12:0) + Diphosphate | cytosol | - | C_RS16290 | -
2AGPGAT120: 2-acyl-glycerophospho-glycerol acyltransferase (n-C12:0) | 2-Acyl-sn-glycero-3-phosphoglycerol (n-C12:0) + ATP + Dodecanoate (n-C12:0) => AMP + Phosphatidylglycerol (didodecanoyl, n-C12:0) + Diphosphate | cytosol | - | C_RS16290 | -
ACPPAT140: Acyl-(acyl carrier protein):phosphate acyltransferase (C14:0) | H+ + Myristoyl-ACP (n-C14:0ACP) + Phosphate => Acyl carrier protein + Tetradecanoyl-phosphate (n-C14:0) | cytosol | - | C_RS06400 and C_RS06380 | -
APH140: Acylphosphatase (C14:0) | H2O + Tetradecanoyl-phosphate (n-C14:0) => 2 H+ + Phosphate + Tetradecanoate (n-C14:0) | cytosol | - | C_RS05215 | -
2AGPEAT140: 2-acyl-glycerophospho-ethanolamine acyltransferase (n-C14:0) | 2-Acyl-sn-glycero-3-phosphoethanolamine (n-C14:0) + ATP + Tetradecanoate (n-C14:0) => AMP + Phosphatidylethanolamine (ditetradecanoyl, n-C14:0) + Diphosphate | cytosol | - | C_RS16290 | -
2AGPGAT140: 2-acyl-glycerophospho-glycerol acyltransferase (n-C14:0) | 2-Acyl-sn-glycero-3-phosphoglycerol (n-C14:0) + ATP + Tetradecanoate (n-C14:0) => AMP + Phosphatidylglycerol (ditetradecanoyl, n-C14:0) + Diphosphate | cytosol | - | C_RS16290 | -
ACPPAT141: Acyl-(acyl carrier protein):phosphate acyltransferase (C14:1) | H+ + Phosphate + Cis-tetradec-7-enoyl-[acyl-carrier protein] (n-C14:1) => Acyl carrier protein + Tetradecanoyl-phosphate (n-C14:1) | cytosol | - | C_RS06400 and C_RS06380 | -
APH141: Acylphosphatase (C14:1) | H2O + Tetradecanoyl-phosphate (n-C14:1) => 2 H+ + Phosphate + Tetradecenoate (n-C14:1) | cytosol | - | C_RS05215 | -
2AGPEAT141: 2-acyl-glycerophospho-ethanolamine acyltransferase (n-C14:1) | 2-Acyl-sn-glycero-3-phosphoethanolamine (n-C14:1) + ATP + Tetradecenoate (n-C14:1) => AMP + Phosphatidylethanolamine (ditetradec-7-enoyl, n-C14:1) + Diphosphate | cytosol | - | C_RS16290 | -
2AGPGAT141: 2-acyl-glycerophospho-glycerol acyltransferase (n-C14:1) | 2-Acyl-sn-glycero-3-phosphoglycerol (n-C14:1) + ATP + Tetradecenoate (n-C14:1) => AMP + Phosphatidylglycerol (ditetradec-7-enoyl, n-C14:1) + Diphosphate | cytosol | - | C_RS16290 | -
ACPPAT160: Acyl-(acyl carrier protein):phosphate acyltransferase (C16:0) | H+ + Palmitoyl-ACP (n-C16:0ACP) + Phosphate => Acyl carrier protein + Hexadecanoyl-phosphate (n-C16:0) | cytosol | - | C_RS06400 and C_RS06380 | -
APH160: Acylphosphatase (C16:0) | H2O + Hexadecanoyl-phosphate (n-C16:0) => 2 H+ + Hexadecanoate (n-C16:0) + Phosphate | cytosol | - | C_RS05215 | -
2AGPEAT160: 2-acyl-glycerophospho-ethanolamine acyltransferase (n-C16:0) | 2-Acyl-sn-glycero-3-phosphoethanolamine (n-C16:0) + ATP + Hexadecanoate (n-C16:0) => AMP + Phosphatidylethanolamine (dihexadecanoyl, n-C16:0) + Diphosphate | cytosol | 2.3.1.40 | C_RS16290 | -
2AGPGAT160: 2-acyl-glycerophospho-glycerol acyltransferase (n-C16:0) | 2-Acyl-sn-glycero-3-phosphoglycerol (n-C16:0) + ATP + Hexadecanoate (n-C16:0) => AMP + Phosphatidylglycerol (dihexadecanoyl, n-C16:0) + Diphosphate | cytosol | - | C_RS16290 | -
ACPPAT161: Acyl-(acyl carrier protein):phosphate acyltransferase (C16:1) | H+ + Cis-hexadec-9-enoyl-[acyl-carrier protein] (n-C16:1) + Phosphate => Acyl carrier protein + Hexadecanoyl-phosphate (n-C16:1) | cytosol | - | C_RS06400 and C_RS06380 | -
APH161: Acylphosphatase (C16:1) | H2O + Hexadecanoyl-phosphate (n-C16:1) => 2 H+ + Hexadecenoate (n-C16:1) + Phosphate | cytosol | - | C_RS05215 | -
2AGPEAT161: 2-acyl-glycerophospho-ethanolamine acyltransferase (n-C16:1) | 2-Acyl-sn-glycero-3-phosphoethanolamine (n-C16:1) + ATP + Hexadecenoate (n-C16:1) => AMP + Phosphatidylethanolamine (dihexadec-9enoyl, n-C16:1) + Diphosphate | cytosol | - | C_RS16290 | -
2AGPGAT161: 2-acyl-glycerophospho-glycerol acyltransferase (n-C16:1) | 2-Acyl-sn-glycero-3-phosphoglycerol (n-C16:1) + ATP + Hexadecenoate (n-C16:1) => AMP + Phosphatidylglycerol (dihexadec-9-enoyl, n-C16:1) + Diphosphate | cytosol | - | C_RS16290 | -
ACPPAT180: Acyl-(acyl carrier protein):phosphate acyltransferase (C18:0) | H+ + Octadecanoyl-ACP (n-C18:0ACP) + Phosphate => Acyl carrier protein + Octadecanoyl-phosphate (n-C18:0) | cytosol | - | C_RS06400 and C_RS06380 | -
APH180: Acylphosphatase (C18:0) | H2O + Octadecanoyl-phosphate (n-C18:0) => 2 H+ + Octadecanoate (n-C18:0) + Phosphate | cytosol | - | C_RS05215 | -
2AGPEAT180: 2-acyl-glycerophospho-ethanolamine acyltransferase (n-C18:0) | 2-Acyl-sn-glycero-3-phosphoethanolamine (n-C18:0) + ATP + Octadecanoate (n-C18:0) => AMP + Phosphatidylethanolamine (dioctadecanoyl, n-C18:0) + Diphosphate | cytosol | 2.3.1.40 | C_RS16290 | -